Reaction: 5-Deoxy-D-ribose 1-phosphate (MNXM163685) + 4-Aminopyrazolo[3,4-d]pyrimidine (MNXM166315) = 4-Aminopyrazolo[3,4-d]pyrimidine 5'-deoxyriboside (MNXM166316) + phosphate (MNXM9)
Not balanced or not checked.
Compounds:
- 5-Deoxy-D-ribose 1-phosphate (MNXM163685; sabiorkM:25011)
- 4-Aminopyrazolo[3,4-d]pyrimidine (MNXM166315; sabiorkM:28251)
- 4-Aminopyrazolo[3,4-d]pyrimidine 5'-deoxyriboside (MNXM166316; sabiorkM:28252)
- phosphate (MNXM9; chebi:43474), HO4P, charge -2, SMILES [H]OP(=O)([O-])[O-]

The same reaction in each source database:
- SABIO-RK: Phosphate + 4-Aminopyrazolo[3,4-d]pyrimidine 5'-deoxyriboside = 5-Deoxy-D-ribose 1-phosphate + 4-Aminopyrazolo[3,4-d]pyrimidine

Names: S-methyl-5'-thioadenosine phosphorylase
EC numbers: 2.4.2.28 (S-methyl-5'-thioadenosine phosphorylase)
Source identifiers: SABIO-RK 13001
MetaNetX MNXR131668
